cytochrome c-type biogenesis protein CcmE
KEGG ortholog K02197
Symbol: ccmE

Functional classification
- KEGG Orthology (KO) > Not Included in Pathway or Brite > Unclassified: signaling and cellular processes > Structural proteins

Genes in model organisms
- Escherichia coli K-12 MG1655: ccmE
- Pseudomonas aeruginosa PAO1: ccmE

Cross-references
- COG: COG2332

References
- Deshmukh M et al. Novel Rhodobacter capsulatus genes required for the biogenesis of various c-type cytochromes. Mol Microbiol 35:123-38 (2000) doi:10.1046/j.1365-2958.2000.01683.x
